Text mining of the figure suggests these Homo sapiens genes: TLR4, ACE2, CXCL8, IL1R1, MYD88, MAP2K3, TRAF6, FYN, PLG, SERPINE1, IRF3, IRF7, JUN, FOS, STAT1, IFNB1, CCR2, CCL2

Caption: Potential cell signal transduction pathways of 7 central hub genes in CMs infected with SARS-CoV-2. SARS-CoV-2 might bind to TLR4, then activated IRF3 and IRF7, leading to increased expression of IFNB1 and IFN-β. IFN-β could stimulate STAT1 and finally resulting in myocardial fibrosis. Besides, the TLR4-induced c-JUN/c-FOS activation could enhance the expression of ACE2 to allow more SARS-CoV-2 to entry into the host cells. At the same time, the activited c-JUN/c-FOS might eventually accelerate the apoptosis of CMs. CCL2 bound to its receptor CCR2 and activated the PKC signaling pathway, inducing the increase of AP-1 (c-JUN/c-FOS), NF-κB and ACE2, and ultimately leading to CM apoptosis and myocardial ischemia. NF-κB signaling pathway could also be activated by IL-1A/IL-1B and subsequently contributed to myocardial ischemia. The combination of CXCL8 and its receptor CXCR1/2 promoted cell senescence, and enhanced cell invasion in conjunction with SERPINE1 through MMP pathway.
Paper: Network pharmacology and RNA-sequencing reveal the molecular mechanism of Xuebijing injection on COVID-19-induced cardiac dysfunction. Ding-Dong He, et al. Comput Biol Med. 2021 Feb 22 ;131:104293-104293. PMC7899014, F10
Pathway figure: Cell signal transduction pathways of 7 central hub genes in CMs infected with SARS-CoV-2
